Organism: Gluconobacter oxydans (strain 621H) (Gluconobacter suboxydans)

Sub-pathway: L-seryl-tRNA(Sec) from L-serine and tRNA(Sec)
Step 1 of 1: Serine--tRNA ligase, gene serS (GOX1759), UniProt Q5FQ48, EC 6.1.1.11
  tRNA(Ser) + L-serine + ATP = L-seryl-tRNA(Ser) + AMP + diphosphate + H(+) [RHEA:12292]
  tRNA(Sec) + L-serine + ATP = L-seryl-tRNA(Sec) + AMP + diphosphate + H(+) [RHEA:42580]
  Location: Cytoplasm
  Function: Catalyzes the attachment of serine to tRNA(Ser). Is also able to aminoacylate tRNA(Sec) with serine, to form the misacylated tRNA L-seryl-tRNA(Sec), which will be further converted into selenocysteinyl-tRNA(Sec).
  Evidence for the pathway: by sequence model

Pathway: selenocysteinyl-tRNA(Sec) biosynthesis (aminoacyl-trna biosynthesis) in Gluconobacter oxydans (strain 621H) (Gluconobacter suboxydans).
